FLNA: pathway-derived functional interactions
Reactome functional interaction network. Organism: Homo sapiens.

FLNA acts on [activation] CHUK, IKBKB, IKBKG, MAPK10, MAPK8, MAPK9.
FLNA is acted on by [catalysis, same complex, shared input] PTK2, PTK2B.
FLNA is functionally linked, without direction, to [same complex, same reaction, shared input] PRKCQ.
FLNA is functionally linked, without direction, to [same complex, shared input] ACTB, ACTBL2, ACTG1, ACTN1, ACTN2, ACTN4, COL10A1, COL11A1, COL11A2, COL12A1, COL13A1, COL14A1, COL15A1, COL16A1, COL17A1, COL1A1, COL1A2, COL20A1, COL27A1, COL2A1, COL3A1, COL4A1, COL4A2, COL4A3, COL4A4, COL4A5, COL4A6, COL5A1, COL5A2, COL5A3, COL6A1, COL6A2, COL6A3, COL8A1, COL8A2, COL9A1, COL9A2, COL9A3, DMBT1, FBLIM1, FN1, FZD2, GP1BA, GP1BB, GP5, GP9, ITGA1, ITGA10, ITGA11, ITGA2, ITGA2B, ITGA3, ITGA4, ITGA5, ITGA6, ITGA7, ITGA8, ITGA9, ITGAD, ITGAE, ITGAL, ITGAM, ITGAV, ITGAX, ITGB1, ITGB2, ITGB4, ITGB5, ITGB6, ITGB7, ITGB8, ITGBL1, LAMA1, LAMA2, LAMA3, LAMA4, LAMA5, LAMB1, LAMB2, LAMB3, LAMB4, LAMC1, LAMC2, LAMC3, NTN4, PAK1, ROR2, VCL, VWF, WNT5A.
FLNA is functionally linked, without direction, to [same complex] RNASEL.
FLNA is functionally linked, without direction, to [same reaction] PDPK1, PRKCZ.
FLNA is functionally linked, without direction, to [shared input] LIMS1, PARVA, PARVB.
FLNA is inhibited by (-) [inhibition] ABCE1, PDE12.